Reaction: H2O + alpha-2,8-alpha-2,9-linked polymer of sialic acid <-> alpha-2,8-alpha-2,9-linked polymer of sialic acid (SABIO-RK)

Bacteriophage K1F: endo-alpha-sialidase (EC 3.2.1.129), Q04830. Source: Purification and properties of a bacteriophage-induced endo-N-acetylneuraminidase specific for poly-alpha-2,8-sialosyl carbohydrate units (PMID 3546309).
  - alpha-2,8-alpha-2,9-linked polymer of sialic acid + H2O => alpha-2,8-alpha-2,9-linked polymer of sialic acid; recombinant; pH 7.4, 37 °C; Km(alpha-2,8-alpha-2,9-linked polymer of sialic acid) 6.6e-06 M, concentration(alpha-2,8-alpha-2,9-linked polymer of sialic acid) 2 to 6 mg/ml, Vmax 0.0004167 mol s^-1 g^-1
  - alpha-2,8-alpha-2,9-linked polymer of sialic acid + H2O => alpha-2,8-alpha-2,9-linked polymer of sialic acid; recombinant; pH 7.4, 37 °C; Vmax 0.0002167 mol s^-1 g^-1, Km(alpha-2,8-alpha-2,9-linked polymer of sialic acid) 7.1e-06 M, concentration(alpha-2,8-alpha-2,9-linked polymer of sialic acid) 2 to 6 mg/ml